Landscape of major pathway alterations in primary GBM
Ethnic delineation of primary glioblastoma genome. Harim Koo, et al. Cancer Med. 2020 Oct;9(19):7352-7359. PMC7541127, F4

Landscape of major pathway alterations in primary GBM. Overall analysis proportion is summarized for PI3K/MAPK, p53 and Rb regulatory pathway. Amplification (log2(CN/2) > 1.58) and deletion (log2(CN/2) < −0.75, blue)

Candidate Homo sapiens genes, from OCR of the figure and alias matching: EGFR, PDGFRA, PTEN, NF1, BRAF, MDM2, CDKN2A, CDKN2B, CDKN2C, MDM4, TP53, CDK4, CDK6, RB1
